EC 1.14.19.53: all-trans-retinol 3,4-desaturase (BRENDA)
Synonyms: CYP27C1, cytochrome P450 27C1

Enright, J.M.; Toomey, M.B.; Sato, S.Y.; Temple, S.E.; Allen, J.R.; Fujiwara, R.; Kramlinger, V.M.; Nagy, L.D.; Johnson, K.M.; Xiao, Y.; How, M.J.; Johnson, S.L.; Roberts, N.W.; Kefalov, V.J.; Guengerich, F.P.; Corbo, J.C. Cyp27c1 red-shifts the spectral sensitivity of photoreceptors by converting vitamin A1 into A2 (2015), Curr. Biol., 25, 3048-3057 .
Organisms: Danio rerio
Protein: cyp27c1 (A8WGA0)
Substrates and products: all-trans-retinal + 2 reduced adrenodoxin + 2 H+ + O2 -> all-trans-3,4-didehydroretinal + 2 oxidized adrenodoxin + 2 H2O; all-trans-retinoic acid + 2 reduced adrenodoxin + 2 H+ + O2 -> all-trans-3,4-didehydroretinoic acid + 2 oxidized adrenodoxin + 2 H2O; all-trans-retinol + 2 reduced adrenodoxin + 2 H+ + O2 -> all-trans-3,4-didehydroretinol + 2 oxidized adrenodoxin + 2 H2O
Cofactors: cytochrome P450
kcat/KM: 800 mM-1 s-1 for all-trans-retinal (37°C, pH not specified in the publication); 800 mM-1 s-1 for all-trans-retinoic acid (37°C, pH not specified in the publication); 1900 mM-1 s-1 for all-trans-retinol (37°C, pH not specified in the publication)
Function: physiological function (knockout of Cyp27c1 in zebrafish abrogates production of vitamin A2, eliminates the animal's ability to red-shift its photoreceptor spectral sensitivity, and reduces its ability to see and respond to near-infrared light)

Kramlinger, V.; Nagy, L.; Fujiwara, R.; Johnson, K.; Phan, T.; Xiao, Y.; Enright, J.; Toomey, M.; Corbo, J.; Guengerich, F. Human cytochrome P450 27C1 catalyzes 3,4-desaturation of retinoids (2016), FEBS Lett., 590, 1304-1312 .
Organisms: Homo sapiens
Protein: CYP27C1 (Q4G0S4)
Substrates and products: all-trans-retinal + 2 reduced adrenodoxin + 2 H+ + O2 -> all-trans-3,4-didehydroretinal + 2 oxidized adrenodoxin + 2 H2O; all-trans-retinoic acid + 2 reduced adrenodoxin + 2 H+ + O2 -> all-trans-3,4-didehydroretinoic acid + 2 oxidized adrenodoxin + 2 H2O; all-trans-retinol + 2 reduced adrenodoxin + 2 H+ + O2 -> all-trans-3,4-didehydroretinol + 2 oxidized adrenodoxin + 2 H2O
Cofactors: cytochrome P450
KM: 0.00035 mM for all-trans-retinal (pH 7.4, temperature not specified in the publication); 0.0005 mM for all-trans-retinol (pH 7.4, temperature not specified in the publication); 0.00087 mM for all-trans-retinoic acid (pH 7.4, temperature not specified in the publication)
kcat: 0.004 s-1 for all-trans-retinal (pH 7.4, temperature not specified in the publication); 0.023 s-1 for all-trans-retinoic acid (pH 7.4, temperature not specified in the publication); 0.38 s-1 for all-trans-retinol (pH 7.4, temperature not specified in the publication)
Names used: CYP27C1; cytochrome P450 27C1

Johnson, K.; Phan, T.; Albertolle, M.; Peter Guengerich, F. Human mitochondrial cytochrome P450 27C1 is localized in skin and preferentially desaturates trans-retinol to 3,4-dehydroretinol (2017), J. Biol. Chem., 292, 13672-13687 .
Organisms: Homo sapiens
Protein: CYP27C1 (Q4G0S4)
Substrates and products: all-trans-retinol + 2 reduced adrenodoxin + 2 H+ + O2 -> all-trans-3,4-didehydroretinol + 2 oxidized adrenodoxin + 2 H2O; kinetic isotope effects of 1.52.3 (on kcat/Km) are observed with 3,3-, 4,4-, and 3,3,4,4-deuterated retinol. Deuteration at C-4 produces a 4fold increase in 3-hydroxylation due to metabolic switching, with no observable effect on 4-hydroxylation. Deuteration at C-3 produces a strong kinetic isotope effect for 3-hydroxylation but not 4-hydroxylation
KM: 0.0011 mM for all-trans-retinol (pH 7.4, 37°C)
kcat: 0.068 s-1 for all-trans-retinol (pH 7.4, 37°C)
kcat/KM: 61 mM-1 s-1 for all-trans-retinol (pH 7.4, 37°C)
Function: physiological function (the most likely catalytic mechanism begins with abstraction of a hydrogen atom from C-4 (or possibly C-3) initiating the desaturation pathway, followed by a sequential abstraction of a hydrogen atom or proton-coupled electron transfer. Adrenodoxin reduction and hydrogen abstraction both contribute to rate limitation)
Source tissue: skin